Drug: Alipamide (USAN/INN)
KEGG drug D02813

Properties
* Formula: C9H12ClN3O3S
* Exact mass: 277.0288
* Mol weight: 277.73

Efficacy
* Antihypertensive, Diuretic

Cross-references
* CAS: 3184-59-6
* PubChem: 17396971
* LigandBox: D02813
* NIKKAJI: J7.687B
